2-isopropylphenol
organism not stated, Comparative Toxicogenomics Database, MeSH C091238

2-isopropylphenol results in increased activity of protein:
- THRB (PMID 18092857)
